Organism: Moorella thermoacetica (strain ATCC 39073 / JCM 9320)

Member: Cobalt transport protein CbiM, gene cbiM (Moth_1222), UniProt Q2RJ53
  Location: Cell membrane; Multi-pass membrane protein
  Function: Part of the energy-coupling factor (ECF) transporter complex CbiMNOQ involved in cobalt import.
  Evidence for the pathway: by sequence model
Member: Cobyric acid synthase, gene cobQ (Moth_1098), UniProt Q2RJH7
  Function: Catalyzes amidations at positions B, D, E, and G on adenosylcobyrinic A,C-diamide. NH(2) groups are provided by glutamine, and one molecule of ATP is hydrogenolyzed for each amidation.
  Evidence for the pathway: by sequence model

Sub-pathway: cob(II)yrinate a,c-diamide from sirohydrochlorin (anaerobic route)
Step 6 of 10: Cobalt-precorrin-5B C(1)-methyltransferase, gene cbiD (Moth_1088), UniProt Q2RJI7, EC 2.1.1.195
  Co-precorrin-5B + S-adenosyl-L-methionine = Co-precorrin-6A + S-adenosyl-L-homocysteine [RHEA:26285]
  Evidence for the pathway: by sequence model

Pathway: adenosylcobalamin biosynthesis (cofactor biosynthesis) in Moorella thermoacetica (strain ATCC 39073 / JCM 9320).
